L-lysyl(79)-[histone H3] + S-adenosyl-L-methionine = N(6)-methyl-L-lysyl(79)-[histone H3] + S-adenosyl-L-homocysteine + H(+)
Rhea reaction RHEA:60332

Left side:
- L-lysyl(79)-[histone H3]: GENERIC:15549; reactive part L-lysine residue (CHEBI:29969, position 79)
- S-adenosyl-L-methionine [S-adenosyl-L-methionine zwitterion]: CHEBI:59789; formula C15H23N6O5S, charge 1; SMILES C[S+](CC[C@H]([NH3+])C(=O)[O-])C[C@H]1O[C@@H](n2cnc3c(N)ncnc32)[C@H](O)[C@@H]1O
Right side:
- N(6)-methyl-L-lysyl(79)-[histone H3]: GENERIC:15550; reactive part N(6)-methyl-L-lysine residue (CHEBI:61929, position 79)
- S-adenosyl-L-homocysteine [S-adenosyl-L-homocysteine zwitterion]: CHEBI:57856; formula C14H20N6O5S, charge 0; SMILES Nc1ncnc2c1ncn2[C@@H]1O[C@H](CSCC[C@H]([NH3+])C(=O)[O-])[C@@H](O)[C@H]1O
- H(+) [hydron]: CHEBI:15378; formula H, charge 1; SMILES [H+]
Reaction SMILES (left to right): *N[C@@H](CCCC[NH3+])C(*)=O.C[S+](CC[C@H]([NH3+])C(=O)[O-])C[C@H]1O[C@@H](N2C=NC3=C2N=CN=C3N)[C@H](O)[C@@H]1O>>*N[C@@H](CCCC[NH2+]C)C(*)=O.NC1=NC=NC2=C1N=CN2[C@@H]1O[C@H](CSCC[C@H]([NH3+])C(=O)[O-])[C@@H](O)[C@H]1O.[H+]
Status: approved, chemically balanced.
Gene Ontology function: GO:0120505 histone H3K79 monomethyltransferase activity
Cross-references: MetaCyc RXN-20602
Comment: RHEA:60332 part of RHEA:60328
Specific form of: L-lysyl-[histone] + S-adenosyl-L-methionine = N(6)-methyl-L-lysyl-[histone] + S-adenosyl-L-homocysteine + H(+) (RHEA:10024)

Enzymes curated in Swiss-Prot (1 proteins, 1 organisms):
- Trypanosoma brucei brucei (strain 927/4 GUTat10.1): DOT1A, Histone-lysine N-methyltransferase, H3 lysine-79 specific (Q581Z0; experimental; PMID:21084562, PMID:25387577, PMID:38503750)

Literature: PMID:12080090, PMID:12123582, PMID:12628190, PMID:18285465
